Participants:
- 4,4-dimethyl-5alpha-cholest-7-en-3beta-ol [4,4-dimethyl-5α-cholest-7-en-3β-ol]: CHEBI:16455; formula C29H50O, charge 0; SMILES CC(C)CCC[C@@H](C)[C@H]1CC[C@H]2C3=CC[C@H]4C(C)(C)[C@@H](O)CC[C@]4(C)[C@H]3CC[C@]12C
- O2 [dioxygen]: CHEBI:15379; formula O2, charge 0; SMILES O=O
- 2 x Fe(II)-[cytochrome b5]: GENERIC:10438; reactive part Fe(2+) (CHEBI:29033)
- 2 x H(+) [hydron]: CHEBI:15378; formula H, charge 1; SMILES [H+]
- 4alpha-hydroxymethyl-4beta-methyl-5alpha-cholest-7-en-3beta-ol [4α-hydroxymethyl-4β-methyl-5α-cholest-7-en-3β-ol]: CHEBI:146140; formula C29H50O2, charge 0; SMILES CC(C)CCC[C@@H](C)[C@H]1CC[C@H]2C3=CC[C@H]4[C@](C)(CO)[C@@H](O)CC[C@]4(C)[C@H]3CC[C@]12C
- H2O [water]: CHEBI:15377; formula H2O, charge 0; SMILES O
- 2 x Fe(III)-[cytochrome b5]: GENERIC:10439; reactive part Fe(3+) (CHEBI:29034)
Reaction SMILES (left to right): [H][C@]1([C@]([H])(C)CCCC(C)C)CC[C@@]2([H])C3=CC[C@@]4([H])C(C)(C)[C@@H](O)CC[C@]4(C)[C@@]3([H])CC[C@]12C.[Fe+2].[Fe+2].O=O.[H+].[H+]>>[H][C@@]12C/C=C3\[C@]([H])(CC[C@@]4(C)[C@@]3([H])CC[C@]4([H])[C@H](C)CCCC(C)C)[C@@]1(C)CC[C@H](O)[C@@]2(C)CO.[Fe+3].[Fe+3].[H]O[H]
Status: approved, chemically balanced.

Literature: PMID:4383278, PMID:7430141, PMID:4234469, PMID:8505296, PMID:9240456, PMID:3949790, PMID:7228857

These participants make up RHEA:55224: 4,4-dimethyl-5alpha-cholest-7-en-3beta-ol + 2 Fe(II)-[cytochrome b5] + O2 + 2 H(+) = 4alpha-hydroxymethyl-4beta-methyl-5alpha-cholest-7-en-3beta-ol + 2 Fe(III)-[cytochrome b5] + H2O
Cross-references: MetaCyc 1.14.13.72-RXN; KEGG R04501
Comment: RHEA:55224 part of RHEA:55220
